lin9 (ZFIN:ZDB-GENE-030131-1747)
Organism: Danio rerio
Type: Gene Ontology causal activity model

Annotated activities:
- lin9 acts causally upstream of or within regulation of cell cycle [mutant phenotype: PMID 19278998]